# Bexotegrast (USAN/INN)
KEGG drug D12722

Properties:
- Formula: C27H36N6O3
- Exact mass: 492.2849
- Mol weight: 492.61

Efficacy:
- Anti-inflammatory, Integrin inhibitor

Targets:
- ITGB6
- ITGA5/ITGB1

Pathways of the targets:
- PI3K-Akt signaling pathway (hsa04151)
- Focal adhesion (hsa04510)
- ECM-receptor interaction (hsa04512)
- Cell adhesion molecule (CAM) interaction (hsa04514)
- Tight junction (hsa04530)
- Platelet activation (hsa04611)
- Hematopoietic cell lineage (hsa04640)
- Regulation of actin cytoskeleton (hsa04810)

Classification:
- Target-based classification of drugs > Cell surface molecules and ligands > Cell adhesion molecules: other families > Integrins > ITGB6
- Target-based classification of drugs > Cell surface molecules and ligands > Cell adhesion molecules: other families > Integrins > ITGA5/ITGB1

Comment:
- Treatment of idiopathic pulmonary fibrosis and of primary sclerosing cholangitis

Cross-references:
- CAS: 2376257-44-0
- PubChem: 497621135
